Organism: Ralstonia solanacearum GMI1000
Source: RegPrecise 3
Regulator type: RNA regulatory element
Size: 3 genes in 1 operons
Method: comparative genomics reconstruction; positions are relative to the first gene's start codon

Regulated operons:
- ahcY-PF04020-metF. Element: CCATTCCGAGGAGCG... at -200 (score 59.4). Genes: ahcY (RSc0093): Adenosylhomocysteinase (EC 3.3.1.1); PF04020 (RS02279): Predicted membrane protein; metF (RSc0091): 5,10-methylenetetrahydrofolate reductase (EC 1.5.1.20).

Regulon: SAH_riboswitch regulon
Biological process: Methionine metabolism
Effector: S-adenosylhomocysteine
Regulator family: RF01057
Regulog: SAH_riboswitch - Ralstonia
